MNXR180716: acyl-CoA: diacylglycerol acyltransferase (16:0)

Reaction: hexadecanoyl-CoA + 1,2-Diacyl-sn-glycerol (1,2-di-(11Z)-octadecenoyl, 18:1(11Z)/18:1(11Z)) = CoA + Triacylglycerol (18:1(11Z)/18:1(11Z)/16:0)
Not balanced or not checked.
Compounds:
- hexadecanoyl-CoA (MNXM1106160; chebi:57379), C37H62N7O17P3S, charge -4, SMILES CCCCCCCCCCCCCCCC(=O)SCCNC(=O)CCNC(=O)[C@H](O)C(C)(C)COP(=O)([O-])OP(=O)([O-])OC[C@H]1O[C@@H](N2C=NC3=C2N=CN=C3N)[C@H](O)[C@@H]1OP(=O)([O-])[O-]
- 1,2-Diacyl-sn-glycerol (1,2-di-(11Z)-octadecenoyl, 18:1(11Z)/18:1(11Z)) (MNXM145577; biggM:12dgr18111Z18111Z)
- CoA (MNXM727276; chebi:57287), C21H32N7O16P3S, charge -4, SMILES CC(C)(COP(=O)([O-])OP(=O)([O-])OC[C@H]1O[C@@H](N2C=NC3=C2N=CN=C3N)[C@H](O)[C@@H]1OP(=O)([O-])[O-])[C@@H](O)C(=O)NCCC(=O)NCCS
- Triacylglycerol (18:1(11Z)/18:1(11Z)/16:0) (MNXM728752; seedM:cpd30581)

The same reaction in each source database:
- ModelSEED rxn34817 (acyl-CoA: diacylglycerol acyltransferase (16:0); R_ACOADAGAT18111Z18111Z160): Palmitoyl-CoA + 1,2-Diacyl-sn-glycerol (1,2-di-(11Z)-octadecenoyl, 18:1(11Z)/18:1(11Z)) = CoA + Triacylglycerol (18:1(11Z)/18:1(11Z)/16:0)
